Data on one enzyme class from the literature (BRENDA) (part 17 of 17)

Wintgens, J.; Wichert, S.; Popovic, L.; Rossner, M.; Wehr, M. Monitoring activities of receptor tyrosine kinases using a universal adapter in genetically encoded split TEV assays (2019), Cell. Mol. Life Sci., 76, 1185-1199 .
Organisms: Homo sapiens
Function: physiological function (receptor tyrosine kinases play key roles in various aspects of cell biology, including cell-to-cell communication, proliferation and differentiation, survival, and tissue homeostasis, and have been implicated in various diseases including cancer and neurodevelopmental disorders)
Application: drug development (using the split TEV recruitment assay and integrating the universal SH2(GRB2) adapter may represent a promising approach to build a technology platform to assess receptor tyrosine kinase activities in early drug discovery to finally improve compound selectivity)

Zhen, Y.; Finkelman, F.; Shao, W. Mechanism of Mer receptor tyrosine kinase inhibition of glomerular endothelial cell inflammation (2018), J. Leukoc. Biol., 103, 709-717 .
Organisms: Mus musculus
Function: malfunction (Mer deficiency is associated with increased renal inflammation when mice are challenged with nephrotoxic serum); physiological function (the receptor tyrosine kinase, Mer, diminishes renal inflammation by attenuating inflammatory responses)
Source tissue: glomerular endothelial cell (predominantly expressed on glomerular endothelial cells)

Myers, S.; Temps, C.; Houston, D.; Brunton, V.; Unciti-Broceta, A. Development of potent inhibitors of receptor tyrosine kinases by ligand-based drug design and target-biased phenotypic screening (2018), J. Med. Chem., 61, 2104-2110 .
Organisms: Homo sapiens
Inhibitors (-): 1-(4-[5-[1-(cyclopentylmethyl)-6-(methylamino)-1H-pyrazolo[3,4-d]pyrimidin-3-yl]pyridin-2-yl]piperazin-1-yl)-2,2-dimethylpropan-1-one; 1-(cyclopentylmethyl)-3-[6-(4-ethylpiperazin-1-yl)pyridin-3-yl]-N-methyl-1H-pyrazolo[3,4-d]pyrimidin-6-amine; 1-(cyclopentylmethyl)-N-methyl-3-[4-(4-methylpiperazin-1-yl)phenyl]-1H-pyrazolo[3,4-d]pyrimidin-6-amine; 1-(cyclopentylmethyl)-N-methyl-3-[6-(4-methylpiperazin-1-yl)pyridin-3-yl]-1H-pyrazolo[3,4-d]pyrimidin-6-amine; 1-(cyclopentylmethyl)-N-methyl-3-[6-(piperazin-1-yl)pyridin-3-yl]-1H-pyrazolo[3,4-d]pyrimidin-6-amine; 1-[(1,3-dioxolan-2-yl)methyl]-3-(4-methoxyphenyl)-N-methyl-1H-pyrazolo[3,4-d]pyrimidin-6-amine; 1-[(1,3-dioxolan-2-yl)methyl]-N-methyl-3-[6-(piperazin-1-yl)pyridin-3-yl]-1H-pyrazolo[3,4-d]pyrimidin-6-amine; 1-[(1-benzyl-1H-1,2,3-triazol-4-yl)methyl]-N-methyl-3-[6-(piperazin-1-yl)pyridin-3-yl]-1H-pyrazolo[3,4-d]pyrimidin-6-amine; 1-[4-(5-[1-[(1-benzyl-1H-1,2,3-triazol-4-yl)methyl]-6-(methylamino)-1H-pyrazolo[3,4-d]pyrimidin-3-yl]pyridin-2-yl)piperazin-1-yl]-2,2-dimethylpropan-1-one; BGB324 (i.e. Bemcentinib; i.e. Bemcentinib; i.e. Bemcentinib; i.e. Bemcentinib; i.e. Bemcentinib; i.e. Bemcentinib; i.e. Bemcentinib; i.e. Bemcentinib); methyl 3-[4-([6-(methylamino)-3-[4-(piperazin-1-yl)phenyl]-1H-pyrazolo[3,4-d]pyrimidin-1-yl]methyl)-1H-1,2,3-triazol-1-yl]thiophene-2-carboxylate; development of potent inhibitors of receptor tyrosine kinases by ligand-based drug design and target-biased phenotypic screening; development of potent inhibitors of receptor tyrosine kinases by ligand-based drug design and target-biased phenotypic screening; development of potent inhibitors of receptor tyrosine kinases by ligand-based drug design and target-biased phenotypic screening; development of potent inhibitors of receptor tyrosine kinases by ligand-based drug design and target-biased phenotypic screening; development of potent inhibitors of receptor tyrosine kinases by ligand-based drug design and target-biased phenotypic screening; development of potent inhibitors of receptor tyrosine kinases by ligand-based drug design and target-biased phenotypic screening; development of potent inhibitors of receptor tyrosine kinases by ligand-based drug design and target-biased phenotypic screening; development of potent inhibitors of receptor tyrosine kinases by ligand-based drug design and target-biased phenotypic screening
IC50: 0.0000007 mM for BGB324 (pH and temperature not specified in the publication); 0.0000014 mM for 1-(cyclopentylmethyl)-N-methyl-3-[4-(4-methylpiperazin-1-yl)phenyl]-1H-pyrazolo[3,4-d]pyrimidin-6-amine (pH and temperature not specified in the publication); 0.0000026 mM for BGB324 (pH and temperature not specified in the publication); 0.000003 mM for BGB324 (pH and temperature not specified in the publication); 0.000006 mM for 1-(cyclopentylmethyl)-N-methyl-3-[4-(4-methylpiperazin-1-yl)phenyl]-1H-pyrazolo[3,4-d]pyrimidin-6-amine (pH and temperature not specified in the publication); 0.000008 mM for BGB324 (pH and temperature not specified in the publication); 0.000008 mM for 1-(cyclopentylmethyl)-N-methyl-3-[6-(4-methylpiperazin-1-yl)pyridin-3-yl]-1H-pyrazolo[3,4-d]pyrimidin-6-amine (pH and temperature not specified in the publication); 0.000013 mM for 1-(cyclopentylmethyl)-N-methyl-3-[4-(4-methylpiperazin-1-yl)phenyl]-1H-pyrazolo[3,4-d]pyrimidin-6-amine (pH and temperature not specified in the publication); 0.000015 mM for BGB324 (pH and temperature not specified in the publication); 0.000017 mM for BGB324 (pH and temperature not specified in the publication); 0.00002 mM for 1-(cyclopentylmethyl)-N-methyl-3-[6-(piperazin-1-yl)pyridin-3-yl]-1H-pyrazolo[3,4-d]pyrimidin-6-amine (pH and temperature not specified in the publication); 0.00003 mM for 1-(cyclopentylmethyl)-N-methyl-3-[6-(4-methylpiperazin-1-yl)pyridin-3-yl]-1H-pyrazolo[3,4-d]pyrimidin-6-amine (pH and temperature not specified in the publication); 0.00005 mM for 1-(cyclopentylmethyl)-N-methyl-3-[6-(piperazin-1-yl)pyridin-3-yl]-1H-pyrazolo[3,4-d]pyrimidin-6-amine (pH and temperature not specified in the publication); 0.00006 mM for 1-(cyclopentylmethyl)-N-methyl-3-[6-(4-methylpiperazin-1-yl)pyridin-3-yl]-1H-pyrazolo[3,4-d]pyrimidin-6-amine (pH and temperature not specified in the publication); 0.000066 mM for 1-(cyclopentylmethyl)-N-methyl-3-[4-(4-methylpiperazin-1-yl)phenyl]-1H-pyrazolo[3,4-d]pyrimidin-6-amine (pH and temperature not specified in the publication); 0.000068 mM for 1-(cyclopentylmethyl)-N-methyl-3-[4-(4-methylpiperazin-1-yl)phenyl]-1H-pyrazolo[3,4-d]pyrimidin-6-amine (pH and temperature not specified in the publication); 0.00007 mM for 1-(cyclopentylmethyl)-N-methyl-3-[6-(4-methylpiperazin-1-yl)pyridin-3-yl]-1H-pyrazolo[3,4-d]pyrimidin-6-amine (pH and temperature not specified in the publication); 0.000092 mM for 1-(cyclopentylmethyl)-N-methyl-3-[4-(4-methylpiperazin-1-yl)phenyl]-1H-pyrazolo[3,4-d]pyrimidin-6-amine (pH and temperature not specified in the publication); 0.0001 mM for 1-(cyclopentylmethyl)-3-[6-(4-ethylpiperazin-1-yl)pyridin-3-yl]-N-methyl-1H-pyrazolo[3,4-d]pyrimidin-6-amine (pH and temperature not specified in the publication); 0.00012 mM for 1-(cyclopentylmethyl)-N-methyl-3-[6-(piperazin-1-yl)pyridin-3-yl]-1H-pyrazolo[3,4-d]pyrimidin-6-amine (pH and temperature not specified in the publication); 0.00012 mM for 1-[(1,3-dioxolan-2-yl)methyl]-N-methyl-3-[6-(piperazin-1-yl)pyridin-3-yl]-1H-pyrazolo[3,4-d]pyrimidin-6-amine (pH and temperature not specified in the publication); 0.00016 mM for 1-[(1,3-dioxolan-2-yl)methyl]-N-methyl-3-[6-(piperazin-1-yl)pyridin-3-yl]-1H-pyrazolo[3,4-d]pyrimidin-6-amine (pH and temperature not specified in the publication); 0.00025 mM for 1-[(1,3-dioxolan-2-yl)methyl]-3-(4-methoxyphenyl)-N-methyl-1H-pyrazolo[3,4-d]pyrimidin-6-amine (pH and temperature not specified in the publication); 0.00026 mM for 1-(cyclopentylmethyl)-3-[6-(4-ethylpiperazin-1-yl)pyridin-3-yl]-N-methyl-1H-pyrazolo[3,4-d]pyrimidin-6-amine (pH and temperature not specified in the publication); 0.00028 mM for 1-(cyclopentylmethyl)-3-[6-(4-ethylpiperazin-1-yl)pyridin-3-yl]-N-methyl-1H-pyrazolo[3,4-d]pyrimidin-6-amine (pH and temperature not specified in the publication); 0.0003 mM for 1-(4-[5-[1-(cyclopentylmethyl)-6-(methylamino)-1H-pyrazolo[3,4-d]pyrimidin-3-yl]pyridin-2-yl]piperazin-1-yl)-2,2-dimethylpropan-1-one (pH and temperature not specified in the publication)
IC50: 0.00036 mM for 1-(cyclopentylmethyl)-N-methyl-3-[6-(4-methylpiperazin-1-yl)pyridin-3-yl]-1H-pyrazolo[3,4-d]pyrimidin-6-amine (pH and temperature not specified in the publication); 0.00038 mM for 1-[(1-benzyl-1H-1,2,3-triazol-4-yl)methyl]-N-methyl-3-[6-(piperazin-1-yl)pyridin-3-yl]-1H-pyrazolo[3,4-d]pyrimidin-6-amine (pH and temperature not specified in the publication); 0.0004 mM for 1-[(1-benzyl-1H-1,2,3-triazol-4-yl)methyl]-N-methyl-3-[6-(piperazin-1-yl)pyridin-3-yl]-1H-pyrazolo[3,4-d]pyrimidin-6-amine (pH and temperature not specified in the publication); 0.0004 mM for 1-(cyclopentylmethyl)-N-methyl-3-[6-(4-methylpiperazin-1-yl)pyridin-3-yl]-1H-pyrazolo[3,4-d]pyrimidin-6-amine (pH and temperature not specified in the publication); 0.00042 mM for 1-(cyclopentylmethyl)-N-methyl-3-[4-(4-methylpiperazin-1-yl)phenyl]-1H-pyrazolo[3,4-d]pyrimidin-6-amine (pH and temperature not specified in the publication); 0.00043 mM for methyl 3-[4-([6-(methylamino)-3-[4-(piperazin-1-yl)phenyl]-1H-pyrazolo[3,4-d]pyrimidin-1-yl]methyl)-1H-1,2,3-triazol-1-yl]thiophene-2-carboxylate (pH and temperature not specified in the publication); 0.00044 mM for 1-(cyclopentylmethyl)-3-[6-(4-ethylpiperazin-1-yl)pyridin-3-yl]-N-methyl-1H-pyrazolo[3,4-d]pyrimidin-6-amine (pH and temperature not specified in the publication); 0.00048 mM for 1-(cyclopentylmethyl)-N-methyl-3-[6-(4-methylpiperazin-1-yl)pyridin-3-yl]-1H-pyrazolo[3,4-d]pyrimidin-6-amine (pH and temperature not specified in the publication); 0.00053 mM for 1-[(1,3-dioxolan-2-yl)methyl]-N-methyl-3-[6-(piperazin-1-yl)pyridin-3-yl]-1H-pyrazolo[3,4-d]pyrimidin-6-amine (pH and temperature not specified in the publication); 0.00053 mM for 1-[(1-benzyl-1H-1,2,3-triazol-4-yl)methyl]-N-methyl-3-[6-(piperazin-1-yl)pyridin-3-yl]-1H-pyrazolo[3,4-d]pyrimidin-6-amine (pH and temperature not specified in the publication); 0.0006 mM for 1-[(1-benzyl-1H-1,2,3-triazol-4-yl)methyl]-N-methyl-3-[6-(piperazin-1-yl)pyridin-3-yl]-1H-pyrazolo[3,4-d]pyrimidin-6-amine (pH and temperature not specified in the publication); 0.0006 mM for 1-(cyclopentylmethyl)-N-methyl-3-[4-(4-methylpiperazin-1-yl)phenyl]-1H-pyrazolo[3,4-d]pyrimidin-6-amine (pH and temperature not specified in the publication); 0.00061 mM for 1-(4-[5-[1-(cyclopentylmethyl)-6-(methylamino)-1H-pyrazolo[3,4-d]pyrimidin-3-yl]pyridin-2-yl]piperazin-1-yl)-2,2-dimethylpropan-1-one (pH and temperature not specified in the publication); 0.00064 mM for 1-(cyclopentylmethyl)-N-methyl-3-[6-(piperazin-1-yl)pyridin-3-yl]-1H-pyrazolo[3,4-d]pyrimidin-6-amine (pH and temperature not specified in the publication); 0.00069 mM for 1-(cyclopentylmethyl)-N-methyl-3-[6-(piperazin-1-yl)pyridin-3-yl]-1H-pyrazolo[3,4-d]pyrimidin-6-amine (pH and temperature not specified in the publication); 0.0007 mM for 1-[(1-benzyl-1H-1,2,3-triazol-4-yl)methyl]-N-methyl-3-[6-(piperazin-1-yl)pyridin-3-yl]-1H-pyrazolo[3,4-d]pyrimidin-6-amine (pH and temperature not specified in the publication); 0.00073 mM for 1-[(1-benzyl-1H-1,2,3-triazol-4-yl)methyl]-N-methyl-3-[6-(piperazin-1-yl)pyridin-3-yl]-1H-pyrazolo[3,4-d]pyrimidin-6-amine (pH and temperature not specified in the publication); 0.00076 mM for 1-[4-(5-[1-[(1-benzyl-1H-1,2,3-triazol-4-yl)methyl]-6-(methylamino)-1H-pyrazolo[3,4-d]pyrimidin-3-yl]pyridin-2-yl)piperazin-1-yl]-2,2-dimethylpropan-1-one (pH and temperature not specified in the publication); 0.00078 mM for methyl 3-[4-([6-(methylamino)-3-[4-(piperazin-1-yl)phenyl]-1H-pyrazolo[3,4-d]pyrimidin-1-yl]methyl)-1H-1,2,3-triazol-1-yl]thiophene-2-carboxylate (pH and temperature not specified in the publication); 0.00084 mM for 1-[4-(5-[1-[(1-benzyl-1H-1,2,3-triazol-4-yl)methyl]-6-(methylamino)-1H-pyrazolo[3,4-d]pyrimidin-3-yl]pyridin-2-yl)piperazin-1-yl]-2,2-dimethylpropan-1-one (pH and temperature not specified in the publication); 0.00086 mM for methyl 3-[4-([6-(methylamino)-3-[4-(piperazin-1-yl)phenyl]-1H-pyrazolo[3,4-d]pyrimidin-1-yl]methyl)-1H-1,2,3-triazol-1-yl]thiophene-2-carboxylate (pH and temperature not specified in the publication)
IC50: 0.0009 mM for 1-[(1-benzyl-1H-1,2,3-triazol-4-yl)methyl]-N-methyl-3-[6-(piperazin-1-yl)pyridin-3-yl]-1H-pyrazolo[3,4-d]pyrimidin-6-amine (pH and temperature not specified in the publication); 0.001 mM for BGB324 (pH and temperature not specified in the publication); 0.0011 mM for 1-(cyclopentylmethyl)-N-methyl-3-[6-(piperazin-1-yl)pyridin-3-yl]-1H-pyrazolo[3,4-d]pyrimidin-6-amine (pH and temperature not specified in the publication); 0.0012 mM for 1-[(1,3-dioxolan-2-yl)methyl]-3-(4-methoxyphenyl)-N-methyl-1H-pyrazolo[3,4-d]pyrimidin-6-amine (pH and temperature not specified in the publication); 0.0012 mM for 1-[4-(5-[1-[(1-benzyl-1H-1,2,3-triazol-4-yl)methyl]-6-(methylamino)-1H-pyrazolo[3,4-d]pyrimidin-3-yl]pyridin-2-yl)piperazin-1-yl]-2,2-dimethylpropan-1-one (pH and temperature not specified in the publication); 0.0013 mM for 1-[(1,3-dioxolan-2-yl)methyl]-3-(4-methoxyphenyl)-N-methyl-1H-pyrazolo[3,4-d]pyrimidin-6-amine (pH and temperature not specified in the publication); 0.0018 mM for 1-(cyclopentylmethyl)-3-[6-(4-ethylpiperazin-1-yl)pyridin-3-yl]-N-methyl-1H-pyrazolo[3,4-d]pyrimidin-6-amine (pH and temperature not specified in the publication); 0.0019 mM for 1-(cyclopentylmethyl)-3-[6-(4-ethylpiperazin-1-yl)pyridin-3-yl]-N-methyl-1H-pyrazolo[3,4-d]pyrimidin-6-amine (pH and temperature not specified in the publication); 0.0021 mM for 1-(cyclopentylmethyl)-N-methyl-3-[6-(piperazin-1-yl)pyridin-3-yl]-1H-pyrazolo[3,4-d]pyrimidin-6-amine (pH and temperature not specified in the publication); 0.0023 mM for 1-[(1-benzyl-1H-1,2,3-triazol-4-yl)methyl]-N-methyl-3-[6-(piperazin-1-yl)pyridin-3-yl]-1H-pyrazolo[3,4-d]pyrimidin-6-amine (pH and temperature not specified in the publication); 0.0025 mM for 1-(cyclopentylmethyl)-3-[6-(4-ethylpiperazin-1-yl)pyridin-3-yl]-N-methyl-1H-pyrazolo[3,4-d]pyrimidin-6-amine (pH and temperature not specified in the publication); 0.0034 mM for BGB324 (pH and temperature not specified in the publication); 0.0035 mM for 1-(cyclopentylmethyl)-N-methyl-3-[6-(4-methylpiperazin-1-yl)pyridin-3-yl]-1H-pyrazolo[3,4-d]pyrimidin-6-amine (pH and temperature not specified in the publication); 0.00367 mM for 1-(cyclopentylmethyl)-N-methyl-3-[6-(4-methylpiperazin-1-yl)pyridin-3-yl]-1H-pyrazolo[3,4-d]pyrimidin-6-amine (pH and temperature not specified in the publication); 0.0045 mM for 1-[(1,3-dioxolan-2-yl)methyl]-N-methyl-3-[6-(piperazin-1-yl)pyridin-3-yl]-1H-pyrazolo[3,4-d]pyrimidin-6-amine (pH and temperature not specified in the publication); 0.0045 mM for 1-[4-(5-[1-[(1-benzyl-1H-1,2,3-triazol-4-yl)methyl]-6-(methylamino)-1H-pyrazolo[3,4-d]pyrimidin-3-yl]pyridin-2-yl)piperazin-1-yl]-2,2-dimethylpropan-1-one (pH and temperature not specified in the publication); 0.0054 mM for 1-[4-(5-[1-[(1-benzyl-1H-1,2,3-triazol-4-yl)methyl]-6-(methylamino)-1H-pyrazolo[3,4-d]pyrimidin-3-yl]pyridin-2-yl)piperazin-1-yl]-2,2-dimethylpropan-1-one (pH and temperature not specified in the publication); 0.0062 mM for 1-[(1,3-dioxolan-2-yl)methyl]-N-methyl-3-[6-(piperazin-1-yl)pyridin-3-yl]-1H-pyrazolo[3,4-d]pyrimidin-6-amine (pH and temperature not specified in the publication); 0.0072 mM for 1-(4-[5-[1-(cyclopentylmethyl)-6-(methylamino)-1H-pyrazolo[3,4-d]pyrimidin-3-yl]pyridin-2-yl]piperazin-1-yl)-2,2-dimethylpropan-1-one (pH and temperature not specified in the publication); 0.0075 mM for 1-[(1,3-dioxolan-2-yl)methyl]-3-(4-methoxyphenyl)-N-methyl-1H-pyrazolo[3,4-d]pyrimidin-6-amine (pH and temperature not specified in the publication); 0.0075 mM for 1-[(1,3-dioxolan-2-yl)methyl]-N-methyl-3-[6-(piperazin-1-yl)pyridin-3-yl]-1H-pyrazolo[3,4-d]pyrimidin-6-amine (pH and temperature not specified in the publication); 0.0076 mM for 1-[(1-benzyl-1H-1,2,3-triazol-4-yl)methyl]-N-methyl-3-[6-(piperazin-1-yl)pyridin-3-yl]-1H-pyrazolo[3,4-d]pyrimidin-6-amine (pH and temperature not specified in the publication); 0.0087 mM for 1-[(1,3-dioxolan-2-yl)methyl]-3-(4-methoxyphenyl)-N-methyl-1H-pyrazolo[3,4-d]pyrimidin-6-amine (pH and temperature not specified in the publication)
IC50: 0.0089 mM for methyl 3-[4-([6-(methylamino)-3-[4-(piperazin-1-yl)phenyl]-1H-pyrazolo[3,4-d]pyrimidin-1-yl]methyl)-1H-1,2,3-triazol-1-yl]thiophene-2-carboxylate (pH and temperature not specified in the publication)
Source tissue: BT-474 cell

Talwelkar, S.; Nagaraj, A.; Devlin, J.; Hemmes, A.; Potdar, S.; Kiss, E.; Saharinen, P.; Salmenkivi, K.; Mäyränpää, M.; Wennerberg, K.; Verschuren, E. Receptor tyrosine kinase signaling networks define sensitivity to ERBB inhibition and stratify KRAS-mutant lung cancers (2019), Mol. Cancer Ther., 18, 1863-1874 .
Organisms: Homo sapiens
Application: diagnostics (analysis of in situ ERBB signaling networks in conjunction with ex vivo drug response profiling and biochemical dissection of adaptive RTK activities may serve as a valid diagnostic approach to identify tumors sensitive to ERBB network inhibition)

Mphahlele, M.; Paumo, H.; Choong, Y. Synthesis and in vitro cytotoxicity of the 4-(halogenoanilino)-6-bromoquinazolines and their 6-(4-fluorophenyl) substituted derivatives as potential inhibitors of epidermal growth factor receptor tyrosine kinase (2017), Pharmaceuticals, 10, 87 .
Organisms: Homo sapiens
Inhibitors (-): 6-bromo-2-(4-chlorophenyl)-N-(2,4-difluorophenyl)quinazolin-4-amine; 6-bromo-2-(4-chlorophenyl)-N-(2-fluorophenyl)quinazolin-4-amine; erlotinib; gefitinib; [2-(4-chlorophenyl)-6-(4-fluorophenyl)quinazolin-4-yl]-2,4-difluorophenylamine
Ki: 0.000013 mM for gefitinib (pH and temperature not specified in the publication); 0.000022 mM for [2-(4-chlorophenyl)-6-(4-fluorophenyl)quinazolin-4-yl]-2,4-difluorophenylamine (pH and temperature not specified in the publication); 0.0002 mM for 6-bromo-2-(4-chlorophenyl)-N-(2-fluorophenyl)quinazolin-4-amine (pH and temperature not specified in the publication); 0.000337 mM for 6-bromo-2-(4-chlorophenyl)-N-(2,4-difluorophenyl)quinazolin-4-amine (pH and temperature not specified in the publication); 0.000414 mM for erlotinib (pH and temperature not specified in the publication)

Enzyme: EC 2.7.10.1: receptor protein-tyrosine kinase.
Wintgens 2019, Names used: receptor tyrosine kinase; RTK
Zhen 2018, Protein: Mertk (Q60805)
Zhen 2018, Names used: receptor tyrosine kinase Mer
Myers 2018, Protein: RET (P07949), MET (P08581), KIT (P10721), AXL (P30530), KDR (P35968), FLT3 (P36888), TYRO3 (Q06418), MERTK (Q12866)
Myers 2018, Names used: Axl; AXL kinase; FLT3 kinase; KIT kinase; MER kinase; MET kinase; RET kinase; TYRO3 kinase; VEGFR2 kinase
Talwelkar 2019, Names used: receptor tyrosine kinase; RTK
Mphahlele 2017, Protein: EGFR (P00533)
Mphahlele 2017, Names used: EGFR-TK; epidermal growth factor receptor tyrosine kinase